BPSL1086 regulon
Burkholderia phymatum STM815, RegPrecise 3

Biological process: Metabolite transport
Regulator family: GntR/MocR
Regulator locus tag: Bphy_2114
Regulog: BPSL1086 - Burkholderia
Regulator type: Transcription factor
Size: 1 genes in 1 operons
Method: comparative genomics reconstruction; positions are relative to the first gene's start codon

Regulated operons:
Operon PF01810
  Site: GCTCCGTACCG-(13)-AATCTGTATAG-(0)-GTACTGTACCG-(8)-CGCTACACTGT at -96 (score 17.7)
  PF01810 (Bphy_4474): Transporter, LysE family
